Equation: calciol + reduced [NADPH--hemoprotein reductase] + O2 = calcidiol + oxidized [NADPH--hemoprotein reductase] + H2O + H(+)
Left side:
- calciol: CHEBI:28940; formula C27H44O, charge 0; SMILES C=C1CC[C@H](O)C/C1=C/C=C1\CCC[C@]2(C)[C@@H]([C@H](C)CCCC(C)C)CC[C@@H]12
- reduced [NADPH--hemoprotein reductase]: GENERIC:11964; reactive part FMNH2 (CHEBI:57618)
- O2 [dioxygen]: CHEBI:15379; formula O2, charge 0; SMILES O=O
Right side:
- calcidiol: CHEBI:17933; formula C27H44O2, charge 0; SMILES C=C1CC[C@H](O)C/C1=C/C=C1\CCC[C@]2(C)[C@@H]([C@H](C)CCCC(C)(C)O)CC[C@@H]12
- oxidized [NADPH--hemoprotein reductase]: GENERIC:11965; reactive part FMN (CHEBI:58210)
- H2O [water]: CHEBI:15377; formula H2O, charge 0; SMILES O
- H(+) [hydron]: CHEBI:15378; formula H, charge 1; SMILES [H+]
Reaction SMILES (left to right): [H][C@@]12CC[C@]([H])([C@H](C)CCCC(C)C)[C@@]1(C)CCC/C2=C\C=C1\C[C@@H](O)CCC1=C.CC1=C(C)C=C2C(=C1)NC1=C(NC(=O)NC1=O)N2C[C@H](O)[C@H](O)[C@H](O)COP(=O)([O-])[O-].O=O>>[H][C@@]12CC[C@]([H])([C@H](C)CCCC(C)(C)O)[C@@]1(C)CCC/C2=C\C=C1\C[C@@H](O)CCC1=C.CC1=C(C)C=C2C(=C1)/N=C1/C(=O)[N-]C(=O)N=C1N2C[C@H](O)[C@H](O)[C@H](O)COP(=O)([O-])[O-].[H]O[H].[H+]
Status: approved, chemically balanced.

Enzymes curated in Swiss-Prot (3 proteins, 3 organisms):
- Homo sapiens (Human): CYP2R1 (Q6VVX0; physiological direction left-to-right; experimental; PMID:12867411, PMID:15465040, PMID:18511070)
- Mus musculus (Mouse): Cyp2r1 (Q6VVW9; physiological direction left-to-right; experimental; PMID:12867411)
- Sus scrofa (Pig): CYP2D25 (O46658; experimental; PMID:1445236, PMID:2169238)

Literature: PMID:1445236, PMID:22310641, PMID:18511070, PMID:15465040, PMID:2169238, PMID:12867411

Enzyme classification: EC 1.14.14.24, vitamin D 25-hydroxylase
Gene Ontology function: GO:0030343 vitamin D 25-hydroxylase activity
Cross-references: MetaCyc RXN-9829; KEGG R03611
Rhea entry RHEA:32903.
